2-C-methyl-D-erythritol 2,4-cyclodiphosphate synthase
EC 4.6.1.12
Class: Lyases > Phosphorus-oxygen lyases > Phosphorus-oxygen lyases (only sub-subclass identified to date)
Systematic name: 2-phospho-4-(cytidine 5'-diphospho)-2-C-methyl-D-erythritol CMP-lyase (cyclizing; 2-C-methyl-D-erythritol 2,4-cyclodiphosphate-forming)
Also called: MECDP-synthase; 2-phospho-4-(cytidine 5'-diphospho)-2-C-methyl-D-erythritol CMP-lyase (cyclizing)

[Reaction]
- 2-phospho-4-(cytidine 5'-diphospho)-2-C-methyl-D-erythritol = 2-C-methyl-D-erythritol 2,4-cyclodiphosphate + CMP

[Reactions in KEGG]
- 2-Phospho-4-(cytidine 5'-diphospho)-2-C-methyl-D-erythritol <=> 2-C-Methyl-D-erythritol 2,4-cyclodiphosphate + CMP (R05637)

[Substrates]
- 2-phospho-4-(cytidine 5'-diphospho)-2-C-methyl-D-erythritol

[Products]
- 2-C-methyl-D-erythritol 2,4-cyclodiphosphate; CMP

[Pathways]
- Terpenoid backbone biosynthesis (map00900)
- Metabolic pathways (map01100)
- Biosynthesis of secondary metabolites (map01110)

[Comment]
- The enzyme from Escherichia coli requires Mg2+ or Mn2+. Forms part of an alternative nonmevalonate pathway for terpenoid biosynthesis (for diagram, click here).

[Orthologs]
- 2-C-methyl-D-erythritol 4-phosphate cytidylyltransferase / 2-C-methyl-D-erythritol 2,4-cyclodiphosphate synthase (ispDF, K12506)
- 2-C-methyl-D-erythritol 2,4-cyclodiphosphate synthase (ispF, K01770): Arabidopsis ISPF; E. coli ispF

[History]
- EC 4.6.1.12 created 2001

[References]
- Herz S et al. Biosynthesis of terpenoids: YgbB protein converts 4-diphosphocytidyl-2C-methyl-D-erythritol 2-phosphate to 2C-methyl-D-erythritol 2,4-cyclodiphosphate. Proc Natl Acad Sci U S A 97:2486-90 (2000) PMID:10694574
- Takagi M et al. Studies on the nonmevalonate pathway: Formation of 2-C-methyl-D-erythritol 2,4-cyclodiphosphate from 2-phospho-4-(cytidine 5'-diphospho)-2-C-methyl-D-erythritol. Tetrahedron Lett 41:3395-3398 (2000)
